# STE7 family
Class: enzyme

Members:
- mitogen-activated protein kinase kinase 1: MAP2K1 (mitogen-activated protein kinase kinase 1)
- mitogen-activated protein kinase kinase 2: MAP2K2 (mitogen-activated protein kinase kinase 2)
- mitogen-activated protein kinase kinase 3: MAP2K3 (mitogen-activated protein kinase kinase 3)
- mitogen-activated protein kinase kinase 4: MAP2K4 (mitogen-activated protein kinase kinase 4)
- mitogen-activated protein kinase kinase 5: MAP2K5 (mitogen-activated protein kinase kinase 5)
- mitogen-activated protein kinase kinase 6: MAP2K6 (mitogen-activated protein kinase kinase 6)
- mitogen-activated protein kinase kinase 7: MAP2K7 (mitogen-activated protein kinase kinase 7)